# LTB4 (made or released through Lta4h)
Organism: Mus musculus

Receptors in cell-cell communication lists:
1. Ltb4r1: listed by CellChatDB v2; CysLTs signalling; non-protein signaling; PMID 33753496
2. Ltb4r2 (Leukotriene B4 receptor 2): listed by CellChatDB v2; CysLTs signalling; non-protein signaling; PMID 33753496